EC 1.13.12.13: Oplophorus-luciferin 2-monooxygenase (BRENDA) (part 1 of 2)
Reaction: Oplophorus luciferin + O2 = oxidized Oplophorus luciferin + CO2 + hnu
Class: Oxidoreductases > Acting on single donors with incorporation of molecular oxygen (oxygenases) > With incorporation of one atom of oxygen (internal monooxygenases or internal mixed-function oxidases)
Synonyms: 19kOLase, CXXC-Oluc, imidazopyrazinone-type luciferase, KAZ, luciferase, nanoKAZ, NanoLuc, Oluc-19, Oplophorus luciferase

Protein:
- Oplophorus gracilirostris, Diaphus gigas, Oplophorus sp. [Yamaguchi 1975, Kakoi 2005, Inouye 2007, Inouye 2013a, Hall 2012, Inouye 2013b, Baba 2019]
- deep-sea shrimp; Oplophorus gracilirostris [Nakamura 1997]
- Q9GV45; Oplophorus gracilirostris [Inouye 2008]
- Q9GV45, Q9GV46 (Q9GV45: catalytic subunit, Q9GV46: non-catalytic subunit); Oplophorus gracilirostris [Coutant 2020, Gibbons 2018]
- Q9GV45, Q9GV46 (catalytic and noncatalytic subunit); Oplophorus gracilirostris [Inouye 2014a, Inouye 2014b, Tomabechi 2016]

Natural substrates and products:
- Oplophorus luciferase shows broad substrate specificities for various coelenterazine analogues, and the substrate specificity is distinct from other coelenterazine-type luciferases including Renilla and Gaussia luciferases and the Ca2+-binding photoprotein aequorin; Oplophorus gracilirostris [Inouye 2014a]
- coelenterazine + O2 -> coelenteramide + CO2 + hv; Oplophorus gracilirostris [Inouye 2014a, Inouye 2014b, Tomabechi 2016]
- Oplophorus luciferin + O2 -> oxidized Oplophorus luciferin + CO2 + hv; Oplophorus gracilirostris [Inouye 2014a, Inouye 2014b, Tomabechi 2016, Gibbons 2018]

Substrates and products:
- luminescence intensity of the catalytic subunit 19kOLase alone is seven times lower for coelenterazine and three times lower for biscoelenterazine than that of native Oplophorus luciferase, respectively; Oplophorus gracilirostris [Inouye 2007]
- 3-hydroxy-2-methylimidazol[1,2-a]pyridine + O2 -> oxidized 3-hydroxy-2-methylimidazol[1,2-a]pyridine + CO2 + hn; Oplophorus gracilirostris [Yamaguchi 1975]
- 3iso-coelenterazine + O2 -> oxidized 3iso-coelenterazine + CO2 + hn (luminescence intesity (Imax): 78.2%); Oplophorus gracilirostris [Inouye 2013b]
- 3me-coelenterazine + O2 -> oxidized 3me-coelenterazine + CO2 + hn (luminescence intesity (Imax): 80%); Oplophorus gracilirostris [Inouye 2013b]
- 3meo-coelenterazine + O2 -> oxidized 3meo-coelenterazine + CO2 + hn (luminescence intesity (Imax): 189%); Oplophorus gracilirostris [Inouye 2013b]
- 6h-coelenterazine + O2 -> ? + CO2 + hv; Oplophorus gracilirostris [Inouye 2014a]
- 6h-coelenterazine + O2 -> oxidized 6h-coelenterazine + CO2 + hnu (luminescence intensity (Imax): 0.8); Oplophorus gracilirostris [Inouye 2013a]
- 6h-f-coelenterazine + O2 -> ? + CO2 + hv; Oplophorus gracilirostris [Inouye 2014a]
- 6h-f-coelenterazine + O2 -> oxidized 6h-f-coelenterazine + CO2 + hnu (luminescence intensity (Imax): 10.1); Oplophorus gracilirostris [Inouye 2013a]
- alphameh-coelenterazine + O2 -> oxidized alphameh-coelenterazine + CO2 + hn (luminescence intesity (Imax): 15.7%); Oplophorus gracilirostris [Inouye 2013b]
- bis-coelenterazine + O2 -> ? + CO2 + hv; Oplophorus gracilirostris [Inouye 2014a]
- bis-coelenterazine + O2 -> oxidized bis-coelenterazine + CO2 + hnu (luminescence intensity (Imax): 10.3); Oplophorus gracilirostris [Inouye 2013a]
- bisdeoxycoelenterazine + O2 -> oxidized bisdeoxycoelenterazine + CO2 + hn; Oplophorus gracilirostris [Nakamura 1997]
- bisdeoxycoelenterazine + O2 -> oxidized bisdeoxycoelenterazine + CO2 + hnu (native enzyme, 79%, catalytic subunit 19kOLase, 114% of the activity with coelenterazine, respectively); Oplophorus gracilirostris [Inouye 2007]
- cf3-coelenterazine + O2 -> oxidized cf3-coelenterazine + CO2 + hn (luminescence intesity (Imax): 49.5%); Oplophorus gracilirostris [Inouye 2013b]
- coelenterazine + O2 -> coelenteramide + CO2 + hv (a luciferin substrate); Oplophorus gracilirostris [Tomabechi 2016]
- coelenterazine + O2 -> oxidized coelenterazine + CO2 + hn; Oplophorus gracilirostris [Nakamura 1997, Hall 2012]
- coelenterazine + O2 -> oxidized coelenterazine + CO2 + hn (luminescence intensity (Imax): 1.0); Oplophorus gracilirostris [Inouye 2013a]
- coelenterazine + O2 -> oxidized coelenterazine + CO2 + hn (luminescence intesity (Imax): 100%); Oplophorus gracilirostris [Inouye 2013b]
- coelenterazine + O2 -> oxidized coelenterazine + CO2 + hnu; Oplophorus gracilirostris [Inouye 2007]
- et-coelenterazine + O2 -> oxidized et-coelenterazine + CO2 + hn (luminescence intesity (Imax): 21.5%); Oplophorus gracilirostris [Inouye 2013b]
- f-coelenterazine + O2 -> ? + CO2 + hv; Oplophorus gracilirostris [Inouye 2014a]
- f-coelenterazine + O2 -> oxidized f-coelenterazine + CO2 + hnu (luminescence intensity (Imax): 19.5); Oplophorus gracilirostris [Inouye 2013a]
- f-coelenterazine + O2 -> oxidized f-coelenterazine + CO2 + hnu (native enzyme, 26%, catalytic subunit 19kOLase, 80% of the activity with coelenterazine, respectively); Oplophorus gracilirostris [Inouye 2007]
- furimazine + O2 -> ?; Oplophorus gracilirostris [Hall 2012]
- furimazine + O2 -> ? (luminescence intensity (Imax): 10.1); Oplophorus gracilirostris [Inouye 2013a]
- furimazine + O2 -> ? + CO2 + hv; Oplophorus gracilirostris [Inouye 2014a]
- h-coelenterazine + O2 -> ? + CO2 + hv; Oplophorus gracilirostris [Inouye 2014a]
- h-coelenterazine + O2 -> oxidized h-coelenterazine + CO2 + hn (luminescence intesity (Imax): 68.4%); Oplophorus gracilirostris [Inouye 2013b]
- h-coelenterazine + O2 -> oxidized h-coelenterazine + CO2 + hnu (luminescence intensity (Imax): 17); Oplophorus gracilirostris [Inouye 2013a]
- h-coelenterazine + O2 -> oxidized h-coelenterazine + CO2 + hnu (native enzyme, 97%, catalytic subunit 19kOLase, 58% of the activity with coelenterazine, respcetively); Oplophorus gracilirostris [Inouye 2007]
- i-coelenterazine + O2 -> oxidized i-coelenterazine + CO2 + hn (luminescence intesity (Imax): 32.3%); Oplophorus gracilirostris [Inouye 2013b]
- me-coelenterazine + O2 -> oxidized me-coelenterazine + CO2 + hn (luminescence intesity (Imax): 46.6%); Oplophorus gracilirostris [Inouye 2013b]
- meo-coelenterazine + O2 -> oxidized meo-coelenterazine + CO2 + hn (luminescence intesity (Imax): 68.1%); Oplophorus gracilirostris [Inouye 2013b]
- Oplophorus luciferin + O2 -> oxidized Oplophorus luciferin + CO2 + hv; Diaphus gigas [Kakoi 2005]

Inhibitors (-):
- 2,8-dibenzyl-6-phenylimidazo[1,2-a]pyrazin-3(7H)-one; Oplophorus gracilirostris [Coutant 2020]
- 2-[(5-ethylfuran-2-yl)methyl]-8-[(2-fluorophenyl)methyl]-6-phenylimidazo[1,2-a]pyrazin-3(7H)-one; Oplophorus gracilirostris [Coutant 2020]
- 2-[(5-ethylfuran-2-yl)methyl]-8-[(3-fluorophenyl)methyl]-6-phenylimidazo[1,2-a]pyrazin-3(7H)-one; Oplophorus gracilirostris [Coutant 2020]
- 2-[(5-methylfuran-2-yl)methyl]-8-[(3-fluorophenyl)methyl]-6-phenylimidazo[1,2-a]pyrazin-3(7H)-one; Oplophorus gracilirostris [Coutant 2020]
- 6-(2-fluorophenyl)-8-[(4-fluorophenyl)methyl]-2-[(5-methylfuran-2-yl)methyl]imidazo[1,2-a]pyrazin-3(7H)-one; Oplophorus gracilirostris [Coutant 2020]
- 8-[(2,3-difluorophenyl)methyl]-2-[(5-methylfuran-2-yl)methyl]-6-phenylimidazo[1,2-a]pyrazin-3(7H)-one; Oplophorus gracilirostris [Coutant 2020]
- 8-[(2-fluorophenyl)methyl]-2-[(5-methylfuran-2-yl)methyl]-6-phenylimidazo[1,2-a]pyrazin-3(7H)-one; Oplophorus gracilirostris [Coutant 2020]
- 8-[(3,5-difluorophenyl)methyl]-2-[(5-methylfuran-2-yl)methyl]-6-phenylimidazo[1,2-a]pyrazin-3(7H)-one; Oplophorus gracilirostris [Coutant 2020]
- 8-[(3,5-difluorophenyl)methyl]-2-[(furan-2-yl)methyl]-6-phenylimidazo[1,2-a]pyrazin-3(7H)-one; Oplophorus gracilirostris [Coutant 2020]
- 8-benzyl-2-[(2-fluorophenyl)methyl]-6-phenylimidazo[1,2-a]pyrazin-3(7H)-one; Oplophorus gracilirostris [Coutant 2020]
- 8-benzyl-2-[(3-methylphenyl)methyl]-6-phenylimidazo[1,2-a]pyrazin-3(7H)-one; Oplophorus gracilirostris [Coutant 2020]
- 8-benzyl-2-[(furan-2-yl)methyl]-6-(3-hydroxyphenyl)imidazo[1,2-a]pyrazin-3(7H)-one; Oplophorus gracilirostris [Coutant 2020]
- 8-benzyl-2-[(furan-2-yl)methyl]-6-phenylimidazo[1,2-a]pyrazin-3(7H)-one; Oplophorus gracilirostris [Coutant 2020]
- 8-benzyl-2-[[3-(furan-2-yl)phenyl]methyl]-6-(4-hydroxyphenyl)imidazo[1,2-a]pyrazin-3(7H)-one; Oplophorus gracilirostris [Coutant 2020]
- 8-benzyl-6-(3-hydroxyphenyl)-2-[(4-hydroxyphenyl)methyl]imidazo[1,2-a]pyrazin-3(7H)-one; Oplophorus gracilirostris [Coutant 2020]
- 8-benzyl-6-(4-hydroxyphenyl)-2-[(5-methylfuran-2-yl)methyl]imidazo[1,2-a]pyrazin-3(7H)-one; Oplophorus gracilirostris [Coutant 2020]
- coelenterazine; Oplophorus gracilirostris [Coutant 2020]
- Cu2+ (0.001 mM, 98% inhibition); Oplophorus gracilirostris [Inouye 2007]
- h-coelenterazine; Oplophorus gracilirostris [Coutant 2020]
- iodoacetamide (1 mM, catalytic subunit kOLase, 50% residual activity, native enzyme, 80% residual activity); Oplophorus gracilirostris [Inouye 2007]
- N-ethylmaleimide (0.1 mM, catalytic subunit kOLase, 1% residual activity, native enzyme, 81% residual activity); Oplophorus gracilirostris [Inouye 2007]

Ki:
- 0.022 mM for coelenterazine (pH and temperature not specified in the publication); Oplophorus gracilirostris [Coutant 2020]
- 0.035 mM for 8-benzyl-6-(3-hydroxyphenyl)-2-[(4-hydroxyphenyl)methyl]imidazo[1,2-a]pyrazin-3(7H)-one (pH and temperature not specified in the publication); Oplophorus gracilirostris [Coutant 2020]
- 0.04 mM for 2-[(5-methylfuran-2-yl)methyl]-8-[(3-fluorophenyl)methyl]-6-phenylimidazo[1,2-a]pyrazin-3(7H)-one (pH and temperature not specified in the publication); Oplophorus gracilirostris [Coutant 2020]
- 0.058 mM for 8-benzyl-2-[(2-fluorophenyl)methyl]-6-phenylimidazo[1,2-a]pyrazin-3(7H)-one (pH and temperature not specified in the publication); Oplophorus gracilirostris [Coutant 2020]
- 0.06 mM for 2-[(5-ethylfuran-2-yl)methyl]-8-[(3-fluorophenyl)methyl]-6-phenylimidazo[1,2-a]pyrazin-3(7H)-one (pH and temperature not specified in the publication); Oplophorus gracilirostris [Coutant 2020]
- 0.06 mM for 8-[(2-fluorophenyl)methyl]-2-[(5-methylfuran-2-yl)methyl]-6-phenylimidazo[1,2-a]pyrazin-3(7H)-one (pH and temperature not specified in the publication); Oplophorus gracilirostris [Coutant 2020]
- 0.063 mM for 6-(2-fluorophenyl)-8-[(4-fluorophenyl)methyl]-2-[(5-methylfuran-2-yl)methyl]imidazo[1,2-a]pyrazin-3(7H)-one (pH and temperature not specified in the publication); Oplophorus gracilirostris [Coutant 2020]
- 0.064 mM for 8-[(3,5-difluorophenyl)methyl]-2-[(5-methylfuran-2-yl)methyl]-6-phenylimidazo[1,2-a]pyrazin-3(7H)-one (pH and temperature not specified in the publication); Oplophorus gracilirostris [Coutant 2020]
- 0.08 mM for 8-[(2,3-difluorophenyl)methyl]-2-[(5-methylfuran-2-yl)methyl]-6-phenylimidazo[1,2-a]pyrazin-3(7H)-one (pH and temperature not specified in the publication); Oplophorus gracilirostris [Coutant 2020]
- 0.084 mM for 8-benzyl-2-[(furan-2-yl)methyl]-6-(3-hydroxyphenyl)imidazo[1,2-a]pyrazin-3(7H)-one (pH and temperature not specified in the publication); Oplophorus gracilirostris [Coutant 2020]
- 0.095 mM for 2-[(5-ethylfuran-2-yl)methyl]-8-[(2-fluorophenyl)methyl]-6-phenylimidazo[1,2-a]pyrazin-3(7H)-one (pH and temperature not specified in the publication); Oplophorus gracilirostris [Coutant 2020]
- 0.101 mM for 8-benzyl-2-[[3-(furan-2-yl)phenyl]methyl]-6-(4-hydroxyphenyl)imidazo[1,2-a]pyrazin-3(7H)-one (pH and temperature not specified in the publication); Oplophorus gracilirostris [Coutant 2020]
- 0.101 mM for h-coelenterazine (pH and temperature not specified in the publication); Oplophorus gracilirostris [Coutant 2020]
- 0.109 mM for 8-benzyl-2-[(furan-2-yl)methyl]-6-phenylimidazo[1,2-a]pyrazin-3(7H)-one (pH and temperature not specified in the publication); Oplophorus gracilirostris [Coutant 2020]
- 0.115 mM for 2,8-dibenzyl-6-phenylimidazo[1,2-a]pyrazin-3(7H)-one (pH and temperature not specified in the publication); Oplophorus gracilirostris [Coutant 2020]
- 0.121 mM for 8-benzyl-6-(4-hydroxyphenyl)-2-[(5-methylfuran-2-yl)methyl]imidazo[1,2-a]pyrazin-3(7H)-one (pH and temperature not specified in the publication); Oplophorus gracilirostris [Coutant 2020]
- 0.14 mM for 8-[(3,5-difluorophenyl)methyl]-2-[(furan-2-yl)methyl]-6-phenylimidazo[1,2-a]pyrazin-3(7H)-one (pH and temperature not specified in the publication); Oplophorus gracilirostris [Coutant 2020]
- 0.167 mM for 8-benzyl-2-[(3-methylphenyl)methyl]-6-phenylimidazo[1,2-a]pyrazin-3(7H)-one (pH and temperature not specified in the publication); Oplophorus gracilirostris [Coutant 2020]

KM:
- 0.00004 mM for bis-deoxycoelenterazine (pH 7.6, native enzymee); Oplophorus gracilirostris [Inouye 2007]
- 0.00014 mM for coelenterazine (pH 7.6, native enzyme); Oplophorus gracilirostris [Inouye 2007]
- 0.0013 mM for bis-deoxycoelenterazine (pH 7.6, catalytic subunit 19kOLase); Oplophorus gracilirostris [Inouye 2007]
- 0.0037 mM for coelenterazine (pH 7.6, catalytic subunit 19kOLase); Oplophorus gracilirostris [Inouye 2007]

Specific activity:
- 0.1% luminescence activity expressed in Escherichia coli cells using pCold-ZZ-KAZ vector (with IgG-binding domain of protein A), precipitate; Oplophorus gracilirostris [Inouye 2008]
- 100% luminescence activity expressed in Escherichia coli cells using pCold-ZZ-KAZ vector (with IgG-binding domain of protein A), supernatant; Oplophorus gracilirostris [Inouye 2008]
- 2.7% luminescence activity expressed in Escherichia coli cells using pCold-KAZ vector (without IgG-binding domain of protein A), supernatant; Oplophorus gracilirostris [Inouye 2008]
- 4.7% luminescence activity expressed in Escherichia coli cells using pCold-KAZ vector (without IgG-binding domain of protein A), precipitate; Oplophorus gracilirostris [Inouye 2008]

Function:
- the coelenterazine-binding site and the catalytic site for the luminescence reaction might be in a central cavity of the beta-barrel structure of the catalytic subunit KAZ; Oplophorus gracilirostris [Tomabechi 2016]
- evolution (the enzyme is a member of the coelenterazine-utilizing luciferases such as Renilla luciferase and Gaussia luciferase); Oplophorus gracilirostris [Tomabechi 2016]
- malfunction (recombinant mutant nanoKAZ lacks the amino-terminal signal peptide is expressed in the cytoplasm, translocated to the cell membrane, and released into the culture medium through an endoplasmic reticulum-Golgi-independent pathway); Oplophorus gracilirostris [Inouye 2014b]
- physiological function (the secreted luciferase of the deep-sea shrimp Oplophorus gracilirostris catalyzes the oxidation of coelenterazine to emit blue light (lambda_max = 460 nm)); Oplophorus gracilirostris [Inouye 2014a]

Localisation:
- extracellular; Oplophorus gracilirostris [Inouye 2007]
- extracellular (the enzyme is secreted); Oplophorus gracilirostris [Inouye 2014a]
- extracellular (the enzyme possesses an amino-terminal signal peptide and is secreted); Oplophorus gracilirostris [Inouye 2014b, Tomabechi 2016]

Source tissue:
- muscle; Diaphus gigas [Kakoi 2005]

Variants:
- construction of mutant nanoKAZ, a mutant with 16 amino acid substitutions of the catalytic subunit. Mutant nanoKAZ lacks the amino-terminal signal peptide, is expressed in the cytoplasm, translocated to the cell membrane, and released into the culture medium through an endoplasmic reticulum-Golgi-independent pathway, Construction of other DELTA1-15 truncated mutants of the catalytic subunit KAZ, i.e. DN2T, DN3L, DN4E, DN5D, DN6F, DN7V, DN8G, DN9D, DN10W, DN15G, and DN20Q. The mutant enzyme activity is dependent on the mutation and the type of expression vector, overview. Secretory expression of nanoKAZ from mammalian cells in the absence of the N-terminal signal peptide; Oplophorus gracilirostris [Inouye 2014b]
- construction of mutant nanoKAZ, a mutant with 16 amino acid substitutions of the catalytic subunit. Secretory expression and luminescence activity of single amino acid substituted KAZ mutants in CHO-K1 cells, overview; Oplophorus gracilirostris [Inouye 2014a]
- A33N (site-directed mutagenesis, mutation of the catalytic subunit, the mutant shows increased bioluminesce intensity compared to the wild-type); Oplophorus gracilirostris [Inouye 2014a]
- A4E (site-directed mutagenesis, mutation of the catalytic subunit, the mutant shows wild-type bioluminesce intensity); Oplophorus gracilirostris [Inouye 2014a]
- A4E/Q11R/A33K/V44I/A54F/P115E/Q124K/Y138I (mutant is 29000fold brighter than mutant N166R. Western blot analysis shows that mutant A4E/Q11R/A33K/V44I/A54F/P115E/Q124K/Y138I is produced more efficiently than mutant N166R in cells. The increased expression is consistent with improved enzyme stability at 37°C, where the half-life of activity retention is increased 65fold over that of mutant N166R); Oplophorus gracilirostris [Hall 2012]
- A4E/Q11R/A33K/V44I/A54F/P115E/Q124K/Y138I/Q18L/F54I/F68Y/L72Q/M75K/I90V/L27V/K33N/K43R/Y68D (mutant Nluc: Nluc paired with furimazine produces 2.5 millionfold brighter luminescence in mammalian cells relative to Oluc-19 with coelenterazine. The luminescence produced by Nluc decays with a half-life more than 2 h, significantly longer than for mutant A4E/Q11R/A33K/V44I/A54F/P115E/Q124K/Y138I. Nluc increased luminescence is gained mostly through improvements in protein stability, where Nluc shows markedly greater retention of activity in lysates following incubation at 37°C); Oplophorus gracilirostris [Hall 2012]
- A4E/Q11R/Q18L/L27V/A33N/K43R/V44I/A54I/F68D/L72Q/M75K/I90V/P115E/Q124K/Y138I/N166R (construction of mutant nanoKAZ, a mutant with 16 amino acid substitutions of the catalytic subunit, by site-directed mutagenesis, the mutant nanoKAZ lacks the amino-terminal signal peptide, crystal structure determination and analysis, structure-function relationship in nanoKAZ, overview. The truncation of 10 amino acid residues at N- and C-terminal regions of nanoKAZ causes a complete loss of luminescence activity. Both the alpha1-helix and beta11-strand in the nanoKAZ molecule might serve to stabilize the molecule, which is essential in catalyzing the luminescence reaction); Oplophorus gracilirostris [Tomabechi 2016]
- A54I (site-directed mutagenesis, mutation of the catalytic subunit, the mutant shows increased bioluminesce intensity compared to the wild-type); Oplophorus gracilirostris [Inouye 2014a]
- A54I/Y138I (site-directed mutagenesis, mutation of the catalytic subunit, the mutant shows increased bioluminesce intensity compared to the wild-type); Oplophorus gracilirostris [Inouye 2014a]
- C164A (mutation does not significantly affect catalytic activity of subunit kOLase); Oplophorus gracilirostris [Inouye 2007]
- C164G (mutation does not significantly affect catalytic activity of subunit kOLase); Oplophorus gracilirostris [Inouye 2007]
- C164S (mutation does not significantly affect catalytic activity of subunit kOLase); Oplophorus gracilirostris [Inouye 2007]
- F68D (site-directed mutagenesis, mutation of the catalytic subunit, the mutant shows wild-type bioluminesce intensity); Oplophorus gracilirostris [Inouye 2014a]
- I90V (site-directed mutagenesis, mutation of the catalytic subunit, the mutant shows increased bioluminesce intensity compared to the wild-type); Oplophorus gracilirostris [Inouye 2014a]
- K43R (site-directed mutagenesis, mutation of the catalytic subunit, the mutant shows wild-type bioluminesce intensity); Oplophorus gracilirostris [Inouye 2014a]
- L27V (site-directed mutagenesis, mutation of the catalytic subunit, the mutant shows reduced bioluminesce intensity compared to the wild-type); Oplophorus gracilirostris [Inouye 2014a]
- L72Q (site-directed mutagenesis, mutation of the catalytic subunit, the mutant shows increased bioluminesce intensity compared to the wild-type); Oplophorus gracilirostris [Inouye 2014a]
- M75K (site-directed mutagenesis, mutation of the catalytic subunit, the mutant shows increased bioluminesce intensity compared to the wild-type); Oplophorus gracilirostris [Inouye 2014a]
- N166R (mutant shows 50% increased stability at 37°C and 3fold higher luminescence intensity); Oplophorus gracilirostris [Hall 2012]
- N166R (site-directed mutagenesis, mutation of the catalytic subunit, the mutant shows increased bioluminesce intensity compared to the wild-type); Oplophorus gracilirostris [Inouye 2014a]
- P115E (site-directed mutagenesis, mutation of the catalytic subunit, the mutant shows increased bioluminesce intensity compared to the wild-type); Oplophorus gracilirostris [Inouye 2014a]
- Q11R (site-directed mutagenesis, mutation of the catalytic subunit, the mutant shows increased bioluminesce intensity compared to the wild-type); Oplophorus gracilirostris [Inouye 2014a]
- Q124K (site-directed mutagenesis, mutation of the catalytic subunit, the mutant shows increased bioluminesce intensity compared to the wild-type); Oplophorus gracilirostris [Inouye 2014a]
- Q18L (site-directed mutagenesis, mutation of the catalytic subunit, the mutant shows wild-type bioluminesce intensity); Oplophorus gracilirostris [Inouye 2014a]
- V44I (site-directed mutagenesis, mutation of the catalytic subunit, the mutant shows increased bioluminesce intensity compared to the wild-type); Oplophorus gracilirostris [Inouye 2014a]
- V44I/A54I (site-directed mutagenesis, mutation of the catalytic subunit, the mutant shows the mutant shows increased bioluminesce intensity compared to the wild-type); Oplophorus gracilirostris [Inouye 2014a]
- V44I/A54I/Y138I (site-directed mutagenesis, mutation of the catalytic subunit, catalytic subunit mutant, that shows 7fold higher activity than 16-aa-mutant nanoKAZ using coelenterazine, but these substitutions does not stimulate protein secretion from mammalian cells, nanoKAZ possessing the signal peptide sequence of Gaussia luciferase for secretion expressed efficiently into the culture medium of CHO-K1 cells); Oplophorus gracilirostris [Inouye 2014a]
- V44I/Y138I (site-directed mutagenesis, mutation of the catalytic subunit, the mutant shows wild-type bioluminesce intensity); Oplophorus gracilirostris [Inouye 2014a]
- Y138I (site-directed mutagenesis, mutation of the catalytic subunit, the mutant shows increased bioluminesce intensity compared to the wild-type); Oplophorus gracilirostris [Inouye 2014a]

Subunits:
- enzyme consists of 19 and 35 kDa proteins. Luminescence intensity of the catalytic subunit 19kOLase alone is seven times lower for coelenterazine and three times lower for biscoelenterazine than that of native Oplophorus luciferase, respectively; Oplophorus gracilirostris [Inouye 2007]
- the structure of the mutant catalytic subunit nanoKAZ consists of 11 antiparallel beta-strands forming a beta-barrel that is capped by 4 short alpha-helices. The coelenterazine-binding site and the catalytic site for the luminescence reaction might be in a central cavity of the beta-barrel structure of the catalytic subunit KAZ; Oplophorus gracilirostris [Tomabechi 2016]
- heterooligomer (x * 19000, catalytic subunit, + x * 35000, noncatalytic subunit, SDS-PAGE); Oplophorus gracilirostris [Inouye 2014a, Inouye 2014b, Tomabechi 2016]

Molecular weight:
- 106000 Da (full-length enzyme); Oplophorus gracilirostris [Inouye 2014a, Inouye 2014b, Tomabechi 2016]
- 20000 Da (Western blot, expression in CHO cells); Oplophorus gracilirostris [Inouye 2013a]

pH optimum:
- 7.6 (assay at); Oplophorus gracilirostris [Inouye 2008, Inouye 2013a, Inouye 2013b, Inouye 2014a]

Thermal stability:
- 37 °C (enzyme retains activity in culture medium for more than 15 h at 37°C); Oplophorus gracilirostris [Hall 2012]
- 55 °C (enzyme shows high physical stability, retaining activity with incubation up to 55°C); Oplophorus gracilirostris [Hall 2012]

Crystal structure:
- purified mutated 19 kDa protein nanoKAZ, X-ray diffraction structure determination and analysis at 1.71-2.3.A resolution and dialysis; Oplophorus gracilirostris [Tomabechi 2016]

Cloning:
- construction of a cold induced expression vector in Escherichia coli cells that consists of a histidine tag sequence for nickel chelate affinity purification, IgG-binding domain of protein A (ZZ-domain) and the multiple cloning sites, the role of ZZ-domain as a solubilizing partner at 15°C is demonstrated by expressing the imidazopyrazinone-type luciferase of Oplophorus; Oplophorus gracilirostris [Inouye 2008]
- expressed in Escherichia coli; Oplophorus gracilirostris [Hall 2012]
- expression of 19 kDa subunit 19kOLase in Escherichia coli; Oplophorus gracilirostris [Inouye 2007]
- recombinant expression and secretion of 19 kDa catalytic subunit mutant nanoKAZ from CHO-K1 cells. Mutant nanoKAZ lacks the amino-terminal signal peptide, is expressed in the cytoplasm, translocated to the cell membrane, and released into the culture medium through an endoplasmic reticulum-Golgi-independent pathway. Recombinant expression of His-tagged wild-type and mutant KAZs in Escherichia coli. The secreted proteins form aggregates; Oplophorus gracilirostris [Inouye 2014b]
- recombinant expression and secretion, using the signal peptide sequence of Gaussia luciferase, of catalytic 19 kDa protein KAZ of Oplophorus luciferase and its mutants in Escherichia coli and recombinant expression of His-tagged wild-type and mutant enzymes and KAZs in CHO-K1 cells; Oplophorus gracilirostris [Inouye 2014a]
- recombinant expression of His-tagged 19 kDa catalytic subunit mutant nanoKAZ in Escherichia coli strain BL21. In bacterial cells, wild-type KAZ is mainly expressed as inclusion bodies; Oplophorus gracilirostris [Tomabechi 2016]
- the catalytic domain of Oplophorus luciferase (19kOLase) is expressed in Escherichia coli cells using the cold-induced vectors of pCold-KAZ. Cold induction for Escherichia coli cells is carried out at 15°C; Oplophorus gracilirostris [Inouye 2013b]
- the fused proteinof nanoKAZ with IgG-binding domain (ZZ domain) is expressed in the cytoplasm of Escherichia coli cells as a soluble form and purified. A secretory expression of nanoKAZ in CHO-K1 cells is performed using nanoKAZ fused with the signal peptide sequence of Gaussia luciferase; Oplophorus gracilirostris [Inouye 2013a]

Purification:
- form inclusion bodies of recombinant Escherichia coli, solubilization with 6 M urea; Oplophorus gracilirostris [Inouye 2007]
- recombinant His-tagged catalytic subunit mutant nanoKAZ from Escherichia coli strain BL21 by nickel affinity chromatography and dialysis, wild-typeKAZ is purified from inclusion bodies using 6 M urea-nickel chelate affinity column chromatography; Oplophorus gracilirostris [Tomabechi 2016]
- recombinant His-tagged catalytic wild-type and mutant enzymes and catalytic subunits from Escherichia coli by nickel affinity chromatgraphy; Oplophorus gracilirostris [Inouye 2014a]
- using Ni-NTA chromatography; Oplophorus gracilirostris [Inouye 2013a]
- using nickel-chelate affinity column; Oplophorus gracilirostris [Inouye 2013b]

Renaturation:
- wild-typeKAZ is purified from inclusion bodies using 6 M urea-nickel chelate affinity column chromatography; Oplophorus gracilirostris [Tomabechi 2016]

Application:
- molecular biology (a multicolor BRET assay for the quantification of global DNA methylation is developed using CXXC-fused Oplophorus luciferase (CXXC-Oluc), a methyl-CpG-binding domain-fused firefly luciferase (MBD-Fluc), BOBO-1, and BOBO-3. CXXC-Oluc recognized unmethylated CpG sites on genomic DNA to excite BOBO-1 DNA intercalating dye, whereas MBD-Fluc recognized methylated CpG sites on genomic DNA to excite BOBO-3 DNA intercalating dye. The emission intensities of BOBO-1 and BOBO-3 are simultaneously detected and depended on the unmethylated and methylated CpG contents of the genomic DNA. There is a significant negative correlation between the emission intensities of BOBO-1 and BOBO-3. Therefore, the global DNA methylation level can be quantified with this multicolor BRET assay using a single tube); Oplophorus sp. [Baba 2019]
- molecular biology (bioluminescence imaging is a powerful, broadly utilized method for non-invasive imaging studies in cell-based assays and small animal models of normal physiology and multiple diseases. In combination with molecular engineering of cells and entire organisms using luciferase enzymes, bioluminescence imaging has enabled novel applications including studies of protein-protein interactions, ligand-receptor interactions, cell trafficking, and drug targeting in mouse models. The use of a luciferase enzyme derived from Oplophorus gracilirostris, NanoLuc, is described in cell-based assays bioluminescence imaging of tumor-bearing mice. NanoLuc is combined with another luciferase enzyme, firefly luciferase, to image multiple signal transduction events in one imaging session); Oplophorus gracilirostris [Gibbons 2018]
- molecular biology (useful reporter protein in various assay systems including reporter assays and immunoassays); Oplophorus gracilirostris [Inouye 2008]

References:
[Yamaguchi 1975] Yamaguchi, I. Oplophorus oxyluciferin and a model luciferin compound biologically active with Oplophorus luciferase (1975), Biochem. J., 151, 9-15.
[Nakamura 1997] Nakamura, H.; Wu, C.; Murai, A.; Inouye, S.; Shimomura, O. Efficient bioluminescence of bisdeoxycoelenterazine with the luciferase of a deep-sea shrimp Oplophorus (1997), Tetrahedron Lett., 38, 6405-6406.
[Kakoi 2005] Kakoi, H.; Okada, K. Chemical studies of fish bioluminescence (2005), ITE Lett. Batteries New Technol. Med., 6, 38-45.
[Inouye 2007] Inouye, S.; Sasaki, S. Overexpression, purification and characterization of the catalytic component of Oplophorus luciferase in the deep-sea shrimp, Oplophorus gracilirostris (2007), Protein Expr. Purif., 56, 261-268.
[Inouye 2008] Inouye, S.; Sahara, Y. Soluble protein expression in E. coli cells using IgG-binding domain of protein A as a solubilizing partner in the cold induced system (2008), Biochem. Biophys. Res. Commun., 376, 448-453.
[Inouye 2013a] Inouye, S.; Sato, J.; Sahara-Miura, Y.; Yoshida, S.; Kurakata, H.; Hosoya, T. C6-Deoxy coelenterazine analogues as an efficient substrate for glow luminescence reaction of nanoKAZ: the mutated catalytic 19 kDa component of Oplophorus luciferase (2013), Biochem. Biophys. Res. Commun., 437, 23-28.
[Hall 2012] Hall, M.P.; Unch, J.; Binkowski, B.F.; Valley, M.P.; Butler, B.L.; Wood, M.G.; Otto, P.; Zimmerman, K.; Vidugiris, G.; Machleidt, T.; Robers, M.B.; Benink, H.A.; Eggers, C.T.; Slater, M.R.; Meisenheimer, P.L.; Klaubert, D.H.; Fan, F.; Encell, L.P.; Wood, K.V. Engineered luciferase reporter from a deep sea shrimp utilizing a novel imidazopyrazinone substrate (2012), Chem. Biol., 7, 1848-1857.
[Inouye 2013b] Inouye, S.; Sahara-Miura, Y.; Sato, J.; Iimori, R.; Yoshida, S.; Hosoya, T. Expression, purification and luminescence properties of coelenterazine-utilizing luciferases from Renilla, Oplophorus and Gaussia: comparison of substrate specificity for C2-modified coelenterazines (2013), Protein Expr. Purif., 88, 150-156.
[Inouye 2014a] Inouye, S.; Sato, J.; Sahara-Miura, Y.; Yoshida, S.; Hosoya, T. Luminescence enhancement of the catalytic 19 kDa protein (KAZ) of Oplophorus luciferase by three amino acid substitutions (2014), Biochem. Biophys. Res. Commun., 445, 157-162 .
[Inouye 2014b] Inouye, S.; Sato, J.; Sahara-Miura, Y.; Hosoya, T.; Suzuki, T. Unconventional secretion of the mutated 19 kDa protein of Oplophorus luciferase (nanoKAZ) in mammalian cells (2014), Biochem. Biophys. Res. Commun., 450, 1313-1319 .
[Tomabechi 2016] Tomabechi, Y.; Hosoya, T.; Ehara, H.; Sekine, S.; Shirouzu, M.; Inouye, S. Crystal structure of nanoKAZ The mutated 19kDa component of Oplophorus luciferase catalyzing the bioluminescent reaction with coelenterazine (2016), Biochem. Biophys. Res. Commun., 470, 88-93 .
[Baba 2019] Baba, Y.; Yamamoto, K.; Yoshida, W. Multicolor bioluminescence resonance energy transfer assay for quantification of global DNA methylation (2019), Anal. Bioanal. Chem., 411, 4765-4773 .
[Coutant 2020] Coutant, E.P.; Gagnot, G.; Hervin, V.; Baatallah, R.; Goyard, S.; Jacob, Y.; Rose, T.; Janin, Y.L. Bioluminescence profiling of nanoKAZ/nanoLuc luciferase using a chemical library of coelenterazine analogues (2020), Chemistry, 26, 948-958 .
[Gibbons 2018] Gibbons, A.E.; Luker, K.E.; Luker, G.D. Dual reporter bioluminescence imaging with nanoLuc and firefly luciferase (2018), Methods Mol. Biol., 1790, 41-50 .